Schematic diagram showing the effect of MG-infection on chicken thymus tissues
Mycoplasma gallisepticum triggers immune damage in the chicken thymus by activating the TLR-2/MyD88/NF-κB signaling pathway and NLRP3 inflammasome. Chunli Chen, et al. Vet Res. 2020;51:52. PMC7149927, F9

Schematic diagram showing the effect of MG-infection on chicken thymus tissues. MG-infection activated NLRP3 inflammasome involving TLR-2/MyD88/NF-κB pathway, decreased the level of autophagy and induced energy metabolism dysfunction. Red arrows show inhibition/downregulation and green arrows show upregulation or increased expression and connection between signaling molecules.

Text mining of the figure suggests these Homo sapiens genes: MYD88, TRAF6, MTOR, NLRP3, IL1B
